Organism: Arabidopsis thaliana
Source: PlantGSEA

Genes (11):
- YUC4 (Flavin-binding monooxygenase family protein)
- AIL5 (AINTEGUMENTA-like 5)
- UVH1 (Restriction endonuclease, type II-like superfamily protein)
- GLY2 (Metallo-hydrolase/oxidoreductase superfamily protein)
- AT1G64405 (uncharacterized protein)
- AT1G15330 (Cystathionine beta-synthase (CBS) protein)
- MAX2 (RNI-like superfamily protein)
- GLX2-1 (glyoxalase 2-1)
- NOF1 (U3 small nucleolar RNA-associated protein)
- GR1
- CBSX4 (Cystathionine beta-synthase (CBS) family protein)

Gene list: BUD
PO:0000055 bud
Collection: other
